A KEGG ortholog group

Diseases
- Inflammatory bowel disease (IBD) (H01227)

Functional classification
- KEGG Orthology (KO) > Not Included in Pathway or Brite > Unclassified: signaling and cellular processes > Signaling proteins

The ortholog described above: innate immunity activator protein
KEGG ortholog K26459
Symbol: INAVA

Genes in model organisms
- Homo sapiens (human): INAVA
- Mus musculus (house mouse): Inava
- Rattus norvegicus (rat): Inava
- Danio rerio (zebrafish): inavab, inavaa

References
- Mohanan V et al. C1orf106 is a colitis risk gene that regulates stability of epithelial adherens junctions. Science 359:1161-1166 (2018) doi:10.1126/science.aan0814
